Organism: Escherichia coli
Category: Metabolite Pathway / Metabolic

Reactions and transport
1. Transport: L-Alanine [Periplasmic Space] + Hydrogen Ion [Periplasmic Space] => Hydrogen Ion [Cytosol] + L-Alanine [Cytosol]; transporter: D-serine/D-alanine/glycine transporter (cycA)
2. β-D-Glucose 6-phosphate <=> β-D-fructofuranose 6-phosphate; enzyme: phosphoglucose isomerase (pgi)
3. β-D-fructofuranose 6-phosphate + L-Glutamine <=> Glucosamine 6-phosphate + L-Glutamic acid; enzyme: D-fructose-6-phosphate aminotransferase (glmS); EC 2.6.1.16
4. Transport: Sodium [Periplasmic Space] + L-Glutamic acid [Periplasmic Space] => Sodium [Cytosol] + L-Glutamic acid [Cytosol]; transporter: Sodium/glutamate symport carrier protein (gltS)
5. Transport: Hydrogen Ion [Periplasmic Space] + L-Glutamic acid [Periplasmic Space] => Hydrogen Ion [Cytosol] + L-Glutamic acid [Cytosol]; transporter: Proton glutamate symport protein (gltP)
6. L-Glutamic acid <=> D-Glutamic acid; enzyme: Glutamate racemase (murI); EC 5.1.1.3; in Cytosol
7. Glucosamine 6-phosphate <=> Glucosamine-1P; enzyme: Phosphoglucosamine mutase (glmM); EC 5.4.2.10
8. Acetyl-CoA + Glucosamine-1P => N-Acetyl-glucosamine 1-phosphate + Coenzyme A + Hydrogen Ion; enzyme: fused N-acetylglucosamine-1-phosphate uridyltransferase and glucosamine-1-phosphate acetyltransferase (glmU); EC 2.7.7.23
9. N-Acetyl-glucosamine 1-phosphate + Hydrogen Ion + Uridine triphosphate => Uridine diphosphate-N-acetylglucosamine + Pyrophosphate; enzyme: fused N-acetylglucosamine-1-phosphate uridyltransferase and glucosamine-1-phosphate acetyltransferase (glmU)
10. Uridine diphosphate-N-acetylglucosamine + Phosphoenolpyruvic acid => UDP-N-acetyl-α-D-glucosamine-enolpyruvate + Phosphate; enzyme: UDP-N-acetylglucosamine 1-carboxyvinyltransferase (murA); EC 2.5.1.7
11. UDP-N-acetyl-α-D-glucosamine-enolpyruvate + Hydrogen ion + NADPH => UDP-N-acetyl-α-D-muramate + NADP; enzyme: UDP-N-acetylenolpyruvoylglucosamine reductase (murB); EC 1.3.1.98
12. UDP-N-acetyl-α-D-muramate + L-Alanine + Adenosine triphosphate => Adenosine diphosphate + Hydrogen Ion + UDP-N-acetylmuramoyl-L-alanine + Phosphate; enzyme: UDP-N-acetylmuramate-alanine ligase (murC); EC 6.3.2.8
13. D-Glutamic acid + UDP-N-acetylmuramoyl-L-alanine + Adenosine triphosphate => Adenosine diphosphate + UDP-N-acetylmuramoyl-L-alanyl-D-glutamate + Phosphate; enzyme: UDP-N-acetylmuramoylalanine--D-glutamate ligase (murD); EC 6.3.2.9
14. meso-diaminopimelate + UDP-N-acetylmuramoyl-L-alanyl-D-glutamate + Adenosine triphosphate => Adenosine diphosphate + UDP-N-Acetylmuramoyl-L-alanyl-D-γ-glutamyl-meso-2,6-diaminopimelate + Hydrogen Ion + Phosphate; enzyme: UDP-N-acetylmuramoyl-L-alanyl-D-glutamate--2,6-diaminopimelate ligase (murE); EC 6.3.2.13
15. β-D-fructofuranose [Periplasmic Space] + HPr - phosphorylated [Cytosol] => β-D-fructofuranose 6-phosphate [Cytosol] + HPr [Cytosol]; enzyme: mannose PTS permease (manY, manZ, manX) in Inner Membrane
16. UDP-N-Acetylmuramoyl-L-alanyl-D-γ-glutamyl-meso-2,6-diaminopimelate + D-Alanyl-D-alanine + Adenosine triphosphate => Adenosine diphosphate + UDP-N-acetyl-α-D-muramoyl-L-alanyl-γ-D-glutamyl-meso-2,6-diaminopimeloyl-D-alanyl-D-alanine + Hydrogen Ion + Phosphate; enzyme: UDP-N-acetylmuramoyl-tripeptide--D-alanyl-D-alanine ligase (murF); EC 6.3.2.10
17. UDP-N-acetyl-α-D-muramoyl-L-alanyl-γ-D-glutamyl-meso-2,6-diaminopimeloyl-D-alanyl-D-alanine + di-trans,octa-cis-undecaprenyl phosphate => Uridine 5'-monophosphate + Undecaprenyl-diphospho-N-acetylmuramoyl-L-alanyl-D-glutamyl-meso-2,6-diaminopimeloyl-D-alanyl-D-alanine; enzyme: Phospho-N-acetylmuramoyl-pentapeptide-transferase (mraY); EC 2.7.8.13
18. Undecaprenyl-diphospho-N-acetylmuramoyl-L-alanyl-D-glutamyl-meso-2,6-diaminopimeloyl-D-alanyl-D-alanine + Uridine diphosphate-N-acetylglucosamine => Hydrogen Ion + Uridine 5'-diphosphate + ditrans,octacis-undecaprenyldiphospho-N-acetyl-(N-acetylglucosaminyl)muramoyl-L-alanyl-γ-D-glutamyl-meso-2,6-diaminopimeloyl-D-alanyl-D-alanine; enzyme: UDP-N-acetylglucosamine--N-acetylmuramyl-(pentapeptide) pyrophosphoryl-undecaprenol N-acetylglucosamine transferase (murG); EC 2.4.1.227; in Cytosol
19. Transport: ditrans,octacis-undecaprenyldiphospho-N-acetyl-(N-acetylglucosaminyl)muramoyl-L-alanyl-γ-D-glutamyl-meso-2,6-diaminopimeloyl-D-alanyl-D-alanine [Cytosol] => ditrans,octacis-undecaprenyldiphospho-N-acetyl-(N-acetylglucosaminyl)muramoyl-L-alanyl-γ-D-glutamyl-meso-2,6-diaminopimeloyl-D-alanyl-D-alanine [Periplasmic Space]; transporter: essential cell division protein FtsW; lipid II flippase (ftsW)
20. Transport: ditrans,octacis-undecaprenyldiphospho-N-acetyl-(N-acetylglucosaminyl)muramoyl-L-alanyl-γ-D-glutamyl-meso-2,6-diaminopimeloyl-D-alanyl-D-alanine [Cytosol] => ditrans,octacis-undecaprenyldiphospho-N-acetyl-(N-acetylglucosaminyl)muramoyl-L-alanyl-γ-D-glutamyl-meso-2,6-diaminopimeloyl-D-alanyl-D-alanine [Periplasmic Space]; transporter: lipid II flippase (murJ)
21. 2 ditrans,octacis-undecaprenyldiphospho-N-acetyl-(N-acetylglucosaminyl)muramoyl-L-alanyl-γ-D-glutamyl-meso-2,6-diaminopimeloyl-D-alanyl-D-alanine => Undecaprenyl diphosphate + Hydrogen Ion + a peptidoglycan dimer (meso-diaminopimelate containing); enzyme: biosynthetic peptidoglycan transglycosylase (mtgA), Penicillin-binding protein 1C (pbpC), penicillin-binding protein 1A (mrcA), penicillin-binding protein 1B (mrcB); EC 2.4.2.-
22. a peptidoglycan dimer (meso-diaminopimelate containing) => a peptidoglycan with D,D cross-links (meso-diaminopimelate containing) + D-Alanine; enzyme: Penicillin-binding protein 2 (mrdA), penicillin-binding protein 1B (mrcB), penicillin-binding protein 1A (mrcA), Peptidoglycan synthase ftsI (ftsI)
23. Transport: D-Alanine [Periplasmic Space] + Hydrogen Ion [Periplasmic Space] => D-Alanine [Cytosol] + Hydrogen Ion [Cytosol]; transporter: D-serine/D-alanine/glycine transporter (cycA)
24. 2 D-Alanine + Adenosine triphosphate => Adenosine diphosphate + D-Alanyl-D-alanine + Phosphate; enzyme: D-alanine ligase (ddlA, ddlB); EC 6.3.2.4

Linked pathways
Glycolysis and Pyruvate Dehydrogenase (SMP0000807) via β-D-fructofuranose 6-phosphate

Proteins
Peptidoglycan synthase ftsI (ftsI, P0AD68); UDP-N-acetylmuramoylalanine--D-glutamate ligase (murD, P14900); PTS system mannose-specific EIIAB component (manX, P69797); Bifunctional protein glmU (glmU, P0ACC7); Proton glutamate symport protein (gltP, P21345); UDP-N-acetylglucosamine--N-acetylmuramyl-(pentapeptide) pyrophosphoryl-undecaprenol N-acetylglucosamine transferase (murG, P17443); Glucosamine--fructose-6-phosphate aminotransferase [isomerizing] (glmS, P17169); biosynthetic peptidoglycan transglycosylase (mtgA, P46022); UDP-N-acetylmuramate--L-alanine ligase (murC, P17952); Glucose-6-phosphate isomerase (pgi, P0A6T1); Phospho-N-acetylmuramoyl-pentapeptide-transferase (mraY, P0A6W3); Phosphocarrier protein HPr (ptsH, P0AA04); UDP-N-acetylglucosamine 1-carboxyvinyltransferase (murA, P0A749); Penicillin-binding protein 1C (pbpC, P76577); Mannose permease IID component (manZ, P69805); Mannose permease IIC component (manY, P69801); Penicillin-binding protein 2 (mrdA, P0AD65); Sodium/glutamate symport carrier protein (gltS, P0AER8); D-alanine--D-alanine ligase B (ddlB, P07862); UDP-N-acetylenolpyruvoylglucosamine reductase (murB, P08373); Penicillin-binding protein 1B (mrcB, P02919); Penicillin-binding protein 1A (mrcA, P02918); D-alanine--D-alanine ligase A (ddlA, P0A6J8); Phosphoglucosamine mutase (glmM, P31120); D-serine/D-alanine/glycine transporter (cycA, P0AAE1); essential cell division protein FtsW; lipid II flippase (ftsW, P0ABG4); lipid II flippase (murJ, P0AF16); UDP-N-acetylmuramoyl-L-alanyl-D-glutamate--2,6-diaminopimelate ligase (murE, P22188); Glutamate racemase (murI, P22634); UDP-N-acetylmuramoyl-tripeptide--D-alanyl-D-alanine ligase (murF, P11880)

Metabolites
Acetyl-CoA; Adenosine diphosphate; Adenosine triphosphate; Coenzyme A; D-Alanine; D-Alanyl-D-alanine; D-Glutamic acid; Glucosamine 6-phosphate; Glucosamine-1P; Hydrogen Ion; Hydrogen ion; L-Alanine; L-Glutamic acid; L-Glutamine; N-Acetyl-glucosamine 1-phosphate; NADP; NADPH; Phosphate; Phosphoenolpyruvic acid; Pyrophosphate; Sodium; UDP-N-Acetylmuramoyl-L-alanyl-D-γ-glutamyl-meso-2,6-diaminopimelate; UDP-N-acetyl-α-D-glucosamine-enolpyruvate; UDP-N-acetyl-α-D-muramate; UDP-N-acetyl-α-D-muramoyl-L-alanyl-γ-D-glutamyl-meso-2,6-diaminopimeloyl-D-alanyl-D-alanine; UDP-N-acetylmuramoyl-L-alanine; UDP-N-acetylmuramoyl-L-alanyl-D-glutamate; Undecaprenyl diphosphate; Undecaprenyl-diphospho-N-acetylmuramoyl-L-alanyl-D-glutamyl-meso-2,6-diaminopimeloyl-D-alanyl-D-alanine; Uridine 5'-diphosphate; Uridine 5'-monophosphate; Uridine diphosphate-N-acetylglucosamine; Uridine triphosphate; a peptidoglycan dimer (meso-diaminopimelate containing); a peptidoglycan with D,D cross-links (meso-diaminopimelate containing); di-trans,octa-cis-undecaprenyl phosphate; ditrans,octacis-undecaprenyldiphospho-N-acetyl-(N-acetylglucosaminyl)muramoyl-L-alanyl-γ-D-glutamyl-meso-2,6-diaminopimeloyl-D-alanyl-D-alanine; meso-diaminopimelate; β-D-Glucose 6-phosphate; β-D-fructofuranose; β-D-fructofuranose 6-phosphate

Summary
Peptidoglycan is a net-like polymer which surrounds the cytoplasmic membrane of most bacteria and functions to maintain cell shape and prevent rupture due to the internal turgor. In E. coli K-12, the peptidoglycan consists of glycan strands of alternating subunits of N-acetylglucosamine (GlcNAc) and N-acetylmuramic acid (MurNAc) which are cross-linked by short peptides. The pathway for constructing this net involves two cell compartments: cytoplasm and periplasmic space. The pathway starts with a beta-D-fructofuranose going through a mannose PTS permease, phosphorylating the compound and producing a beta-D-fructofuranose 6 phosphate. This compound can be obtained from the glycolysis and pyruvate dehydrogenase or from an isomerization reaction of Beta-D-glucose 6-phosphate through a glucose-6-phosphate isomerase. The compound Beta-D-fructofuranose 6 phosphate and L-Glutamine react with a glucosamine fructose-6-phosphate aminotransferase, thus producing a glucosamine 6-phosphate and a l-glutamic acid. The glucosamine 6-phosphate interacts with phosphoglucosamine mutase in a reversible reaction producing glucosamine-1P. Glucosamine-1p and acetyl-CoA undergo acetylation through a bifunctional protein glmU releasing Coa and a hydrogen ion and producing a N-acetyl-glucosamine 1-phosphate. Glmu, being a bifunctional protein catalyzes the interaction of N-acetyl-glucosamine 1-phosphate, hydrogen ion and UTP into UDP-N-acetylglucosamine and pyrophosphate. UDP-N-acetylglucosamine then interacts with phosphoenolpyruvic acid and a UDP-N acetylglucosamine 1- carboxyvinyltransferase releasing a phosphate and the compound UDP-N-acetyl-alpha-D-glucosamine-enolpyruvate. The latter undergoes a NADPH dependent reduction producing a UDP-N-acetyl-alpha-D-muramate catalyzed by a UDP-N-acetylenolpyruvoylglucosamine reductase. UDP-N-acetyl-alpha-D-muramate and L-alanine react in an ATP-mediated ligation through a UDP-N-acetylmuramate-alanine ligase releasing an ADP, hydrogen ion, phosphate and a UDP-N-acetylmuramoyl-L-alanine. Next, UDP-N-acetylmuramoylalanine-D-glutamate ligase catalyzes an ATP, D-glutamic acid and UDP-N-acetylmuramoyl-L-alanine releasing ADP, phosphate and UDP-N-acetylmuramoyl-L-alanyl-D-glutamate. The latter product then interacts with meso-diaminopimelate in an ATP mediated ligation through a UDP-N-acetylmuramoylalanine-D-glutamate-2,6-diaminopimelate ligase resulting in ADP, phosphate, hydrogen ion and UDP-N-Acetylmuramoyl-L-alanyl-D-gamma-glutamyl-meso-2,6-diaminopimelate. This compound in turn with D-alanyl-D-alanine react in an ATP-mediated ligation through UDP-N-Acetylmuramoyl-tripeptide-D-alanyl-D-alanine ligase to produce UDP-N-acetyl-alpha-D-muramoyl-L-alanyl-gama-D-glutamyl-meso-2,6-diaminopimeloyl-Dalanyl-D-alanine and hydrogen ion, ADP, phosphate. UDP-N-acetyl-alpha-D-muramoyl-L-alanyl-gama-D-glutamyl-meso-2,6-diaminopimeloyl-Dalanyl-D-alanine interacts with di-trans,octa-cis-undecaprenyl phosphate through a phospho-N-acetylmuramoyl-pentapeptide-transferase, resulting in UMP and Undecaprenyl-diphospho-N-acetylmuramoyl-L-alanyl-D-glutamyl-meso-2,6-diaminopimeloyl-D-alanyl-D-alanine which in turn reacts with a UDP-N-acetylglucosamine through a N-acetylglucosaminyl transferase to produce a hydrogen, UDP and ditrans,octacis-undecaprenyldiphospho-N-acetyl-(N-acetylglucosaminyl)muramoyl-L-alanyl-gamma-D-glutamyl-meso-2,6-diaminopimeloyl-D-alanyl-D-alanine. This compound ends the cytoplasmic part of the pathway. ditrans,octacis-undecaprenyldiphospho-N-acetyl-(N-acetylglucosaminyl)muramoyl-L-alanyl-gamma-D-glutamyl-meso-2,6-diaminopimeloyl-D-alanyl-D-alanine is transported through a lipi II flippase. Once in the periplasmic space, the compound reacts with a penicillin binding protein 1A prodducing a peptidoglycan dimer, a hydrogen ion, and UDP. The peptidoglycan dimer then reacts with a penicillin binding protein 1B producing a peptidoglycan with D,D, cross-links and a D-alanine.

References
PMID 18081839, PMID 8449890, PMID 1779930, PMID 1846850, PMID 18708495, PMID 1649817, PMID 21386816, PMID 24711460, PMID 18832143, PMID 4568761, PMID 25013077

Pathway: Peptidoglycan Biosynthesis I (SMP0000924, PW000906)